# Laudanine
KEGG compound C17592

Properties
Formula: C20H25NO4
Exact mass: 343.1784
Mol weight: 343.42

Reactions
(S)-Reticuline + S-Adenosyl-L-methionine <=> Laudanine + S-Adenosyl-L-homocysteine (R08787, EC 2.1.1.291)
(R)-Reticuline + S-Adenosyl-L-methionine <=> Laudanine + S-Adenosyl-L-homocysteine (R08788, EC 2.1.1.291)

Pathways
Isoquinoline alkaloid biosynthesis (map00950)
Biosynthesis of secondary metabolites (map01110)

Classification
Phytochemical compounds > Alkaloids > Alkaloids derived from tyrosine > Isoquinoline alkaloids

Comment
(R)-Laudanine
(S)-Laudanine

Cross-references
CAS: 85-64-3
PubChem: 96023937
ChEBI: 76103 76106
KNApSAcK: C00028453
NIKKAJI: J358.586G J4.921B
